IdB 1027 (cpd03502) in ModelSEED biochemistry

formula C15H9O6, charge -1, mass 284.0; SMILES [O-]c1cc2c([O-])cc(O)cc2[o+]c1-c1ccc(O)c(O)c1; InChIKey VEVZSMAEJFVWIL-UHFFFAOYSA-M

Synonyms: 2-(3,4-Dihydroxyphenyl)-3,5,7-trihydroxy-1-Benzopyrylium; 2-(3,4-Dihydroxyphenyl)-3,5,7-trihydroxy-1-benzopyrylium chloride; 2-(3,4-dihydroxyphenyl)-3,5,7-trihydroxy-1-Benzopyrylium; 2-(3,4-dihydroxyphenyl)-3,5,7-trihydroxychromenylium; 3,3',4',5,7-Pentahydroxy-2-phenylbenzopyrylium chloride; 3,3',4',5,7-Pentahydroxyflavylium chloride; 3,3',4',5,7-Pentahydroxyflavyliumchlorid; 3,3',4',5,7-pentahydroxyflavylium

KEGG C05905; MetaCyc CPD-591

Formed in:
- O2 + 2-Oxoglutarate + Resivit => 2 H2O + CO2 + Succinate + H+ + IdB 1027 (rxn03411, EC 1.14.11.-, 1.14.11.19)
- 2 NADP + (-)-Epicatechin <=> 2 NADPH + 3 H+ + IdB 1027 (rxn11671, EC 1.3.1.77)
- O2 + 2-Oxoglutarate + Resivit => CO2 + Succinate + IdB 1027 (rxn30864)
- O2 + 2-Oxoglutarate + Resivit => H2O + CO2 + Succinate + 3 H+ + IdB 1027 (rxn31465)
- 2 NADP + Cianidanol <=> 2 NADPH + 3 H+ + IdB 1027 (rxn35646, EC 1.3.1.77)
- 2 NAD + Cianidanol <=> 2 NADH + 3 H+ + IdB 1027 (rxn35647, EC 1.3.1.77)
- 2 NAD + (-)-Epicatechin <=> 2 NADH + 3 H+ + IdB 1027 (rxn35650, EC 1.3.1.77)
- 2 NADP + ent-Epicatechin <=> 2 NADPH + 3 H+ + IdB 1027 (rxn42897)
- 2 NADP + (-)-Catechin <=> 2 NADPH + 3 H+ + IdB 1027 (rxn43980)
- (4S)-2,3-dehydro-leucocyanidin <=> H2O + IdB 1027 (rxn48199)
Consumed in:
- UDP-glucose + IdB 1027 <=> UDP + Cyanidin 3-O-glucoside (rxn04390, EC 2.4.1.115)
- 2 NADP + 7 H+ + IdB 1027 <=> 2 NADPH + (-)-Epicatechin (rxn04397, EC 1.3.1.77)
- IdB 1027 => Cyanidin 5-O-glucoside (rxn07698, EC 2.4.1.-)
- IdB 1027 + UDP-GLUCOSE <=> UDP + H+ + cyanidin 5-O-beta-D-glucoside (rxn24556, EC 2.4.1.-)
- NADPH + IdB 1027 <=> H2O + NADP + (-)-Epicatechin (rxn25790, EC 1.17.1.3)
- IdB 1027 + UDP-GLUCOSE <=> UDP + Cyanidin 3-O-glucoside (rxn26529, EC 2.4.1.115)
- IdB 1027 <=> Peonidin (rxn28492)
- NADPH + 4 H+ + IdB 1027 <=> NADP + (-)-Epicatechin (rxn31512)
- 5 H+ + IdB 1027 <=> (-)-Epicatechin (rxn37029)
- UDP-glucose + IdB 1027 <=> UDP + H+ + cyanidin 5-O-beta-D-glucoside (rxn37342, EC 2.4.1.-)
- UDP-galactose + IdB 1027 <=> UDP + Cyanidin 3-O-galactoside (rxn40097, EC 2.4.1.294)
- IdB 1027 + UDP-D-galactopyranose <=> UDP + Cyanidin 3-O-galactoside (rxn44151, EC 2.4.1.294)